A compound

[Properties]
* Formula: C51H82O21
* Exact mass: 1030.5349
* Mol weight: 1031.18

[Classification]
* Phytochemical compounds > Terpenoids > Triterpenoids (C30) > Others

This compound is Musennin.
KEGG compound C08960

[Cross-references]
* CAS: 25480-74-4
* PubChem: 11152
* KNApSAcK: C00003534
* NIKKAJI: J126.649G
